Eicosapentaenoic Acid
Asteroidea, Comparative Toxicogenomics Database, MeSH D015118

Effects on cell and tissue processes:
- Eicosapentaenoic Acid results in increased oocyte maturation, in Oocytes (PMID 6094288)
